EC 2.7.11.13: protein kinase C (BRENDA) (part 8 of 10)

Protein in Mus musculus: Prkcb (P68404) [Saijo 2002, Sutton 1998, Keranen 1995, Zhang 1994, Orr 1994, Zhang 1993, Tang 1990, Housey 1988, Housey 1987, Ono 1986a, Ono 1986b]; Prkcd (P28867) [Mecklenbrauker 2002, Sakurai 2001, Le Good 1998, Zhang 1995, Mizuno 1991, Mischak 1991]; Prkcg (P63318), Prkcb (P68404) [Knopf 1986]; Prkcg (P63318) [Ono 1988a, Xu 1997, Bowers 1993, Chen 1990]; Prkce (P16054) [Wang 1998, Schaap 1989]; Prkca (P20444) [Staudinger 1995, Megidish 1989, Rose-John 1988]; Prkch (P23298) [Osada 1990]; Prkcz (Q02956) [Goodnight 1992]; Prkci (Q62074) [Akimoto 1994, Wang 2012]; several isozymes [Tan 2003, Guo 2004, Violin 2003, Kawakami 2004]; multiple isozymes: classical isozymes alpha, betaI, betaII, and gamma, novel isozymes delta, epsilon, eta, and theta, and atypical isozymes zeta and lambda [Spitaler 2004]; PKC isoforms can be split into three groups: conventional, novel and atypical, overview [Harper 2007]; studied in [Baldeiras 2006, Beaudry 2006, Cha 2008, Hegedus 2008, Fiorentino 2010, Nasu-Nishimura 2010, Rahman 2013, Pinzon-Guzman 2011, Kumar 2015, Liu 2019]; isozyme PKCepsilon [Xu 2007]; isozyme PKCdelta [Grossoni 2007]; C57BL/6 mice [Eun 2006]; isozymes PKCepsilon and PKCzeta [Saraiva 2006]; conventional, novel, and atypical isozyme types, overview [Sampson 2006]; Prkce (P16054), Prkca (P20444), Prkcd (P28867), Prkcg (P63318), Prkcb (P68404) [Lam 2008]; Prkce (P16054), Prkca (P20444), Prkcg (P63318) [Goode 2019]
Natural substrates and products in Mus musculus: protein kinase C beta controls nuclear factor kappaB activation in B cells through selective regulation of the kappaB kinase alpha [Saijo 2002]; protein kinase Cdelta controls self-antigen-induced B-cell tolerance [Mecklenbrauker 2002]; key regulatory role in a variety of cellular functions, including apoptosis, as well as cell growth and differentiation [Sakurai 2001]; overproduction of protein kinase C causes disordered growth control in rat fibroblasts, activation of PKC may be of central importance in the process of multistage carcinogenesis [Housey 1988]; PKC delta is involved in fundamental cellular functions regulated by diacylglycerols and mimicked by phorbol esters [Mizuno 1991]; protein kinase C-epsilon increases growth and cause malignant transformation when overexpressed in NIH3T3 cells the catalytic domain of PKC-epsilon, in reciprocal PKC-delta and PKC-epsilon chimeras, is responsible for conferring tumorgenicity to NIH3T3 cells, whereas both regulatory and catalytic domains of PKC-epsilon contribute to in vitro transformation [Wang 1998]; plays a central role in the control of proliferation and differentiation of a wide range of cell types by mediating the signal transduction response to hormones and growth factors [Staudinger 1995]; PKC is involved in cellular processes like cell growth, cytoskeleton remodelling, and gene expression regulation, emerging and diverse roles of PKC isozymes in immune cell signalling, i.e macrophage activation, signal transduction pathway of PKC in B- and T-lymphocytes, overview, isozyme theta is associated to NFkappa-B activation in T-cells [Tan 2003]; ATP + Btk -> ADP + phosphorylated Btk (specific phosphorylation leads to inhibition of Btk membrane translocation and activation and the downstream events that promote PKCbeta activation, mechanism, overview) [Guo 2004]; PKC mediates NF-kappaB activation, pathway overview, PKC isozymes have distinct roles in regulation of B-cell activation and function, e.g. signal transduction, isozyme PKCbeta is essential for B-cell antigen receptor-induced NF-kappaB activation and B-cell survival, isozyme PKCdelta is required for maintainance of self-reactive B-cell tolerance [Guo 2004]; the enzyme is important in signal transduction from extracellular signals to intracellular responses involving the second messengers Ca2+ and diacylglycerol, processing mechanism and regulation overview, PKC is important in diverse biological functions, e.g. in cell proliferation, cell differentiation, immune response, cancer, and memory [Violin 2003]
Natural substrates and products in Mus musculus: ATP + Akt -> ADP + phosphorylated Akt (phosphorylation by PKC isozymes at Ser473, regulation of the phosphorylation activity by PKCbetaII in mast cells stimulated by stem cell factor or interaleukin-3, and in serum-stimulated fibroblasts, and in antigen-receptor stimulated T- or B-lymphocytes, overview) [Kawakami 2004]; ATP + phosphoinositide-dependent kinase -> ADP + phosphorylated phosphoinositide-dependent kinase (phosphoinositide-dependent kinases are conserved substrates of PKC) [Spitaler 2004]; PKCtheta is important in regulation of immune response in T-cells, overview, PKC is involved in NF-kappaB activation pathways in vivo, overview, PKCdelta acts as negative regulator by feedback inhibition of the CDgamma3 subunit important for immune response in T lymphocytes, overview, PKC isozymes are involved in signal transduction, and thereby in cell adhesion and migration, isozyme PKCtheta is recruited to the plasma membrane by a cytoskeleton-dependent mechanism regulating the Rac-1 guanine nucelotide exchange protein Vav-1 [Spitaler 2004]; ATP + vasodilator-stimulated phosphoprotein -> ADP + phosphorylated vasodilator-stimulated phosphoprotein (phosphorylation at Ser157) [Harper 2007]; PKC signalling has been suggested to play a role in Ca2+ entry, granule secretion, alphaIIbbeta3 activation and outside-in signalling, PKC also is involved in receptor desensitization, extrusion of intracellular Ca2+, secretion and actin-mediated filopodia formation, PKC negatively regulates platelet activation and the diverse processes in which active platelet are involved, detailed overview, PKC increases Ca2+ extrusion from the cytosol and desensitizes some G-protein coupled receptors, isozyme PKCdelta inhibits platelet aggregation by inhibiting VASP phosphorylation at Ser157, reducing filopodial extension, overview, PKCdelta is required for dense granule secretion following stimulation by thrombin, and plays a negative regulatory role in dense granule secretion when platelets are stimulated by convulxin, PKCtheta is also required for outside-in signalling and, as with PKCbeta, platelets deficient in PKCtheta do not fully spread on a fibrinogen-coated surface [Harper 2007]; PKC isoform specificity of cholinergic potentiation of glucose-induced pulsatile 5-HT/insulin release from single mouse pancreatic islets, overview [Baldeiras 2006]; isozyme PKCdelta inhibits the production of proteolytic enzymes in murine mammary cells, the PKCdelta effect is mediated by the MEK/ERK pathway, overview [Grossoni 2007]
Natural substrates and products in Mus musculus: involvement of isozyme PKCalpha in the early action of angiotensin II type 2 effects on neurite outgrowth in NG108-15 cells, the angiotensin II type 2-receptor inhibits PKC alpha and p21ras activity, inhibition of PKCalpha is not directly involved in the Rap1-MEK-p42/p44mapk cascade, overview [Beaudry 2006]; ATP + myristoylated alanine-rich C kinase substrate -> ADP + phosphorylated myristoylated alanine-rich C kinase substrate (the substrate is involved in actincytoskeletal rearrangement in response to extra-cellular stimuli, phosphorylation of MARCKS is dramatically upregulated specifically in microglial cells after kainic acid-induced seizures, but not in other types of glial cells, overview) [Eun 2006]; regulation of PKC isozyme expression, overview, specific PKC isozymes act as transducers and modulators of insulin signaling, the activation of PKC isozymes by insulin is modified by several effectors, signaling cascade, overview, isozyme PKCalpha might play a role in insulin resistance, overview [Sampson 2006]; ATP + a protein -> ADP + phosphorylated protein [Kumar 2015]; ATP + a protein -> ADP + a phosphoprotein [Liu 2019, Goode 2019]
Substrates and products in Mus musculus: phorbol ester receptor/protein kinase [Osada 1990]; ATP + protein -> ADP + phosphoprotein (autophosphorylation) [Akimoto 1994]; substrate specificity of PKC isozymes, PKC isozymes interacting proteins, overview [Tan 2003]; ATP + Btk -> ADP + phosphorylated Btk (specific phosphorylation of the tyrosine protein kinase at Ser180 within the Tec-homology domain) [Guo 2004]; PKC interacts with CARMA-1, involved in signaling from PKC to NF-kappaB [Guo 2004]; ATP + Akt -> ADP + phosphorylated Akt (Akt substrate is protein kinase B, phosphorylation by PKC isozymes at Ser473 involving phorbol esters) [Kawakami 2004]; ATP + phosphoinositide-dependent kinase -> ADP + phosphorylated phosphoinositide-dependent kinase (i.e. PDK, phosphorylation at Ser744 and Ser748 in the activation loop of the catalytic domain of PKD) [Spitaler 2004]; regulatory interactions of isozymes with other kinases, overview [Spitaler 2004]; ATP + myristoylated alanine-rich C kinase substrate -> ADP + phosphorylated myristoylated alanine-rich C kinase substrate [Eun 2006]; ATP + Bcl-xL -> ADP + phosphorylated Bcl-xL (recombinant human substrate, recombinant isozymes PKCepsilon and PKCzeta) [Saraiva 2006]; ATP + Akt -> ADP + phosphorylated Akt (phosphorylation on Ser473 by isozyme PKCbetaII) [Sampson 2006]; ATP + insulin receptor -> ADP + phosphorylated insulin receptor (isozyme PKCalpha) [Sampson 2006]; ATP + IRS -> ADP + phosphorylated IRS (isozymes PKCalpha and PKCdelta, phosphorylation on Ser307) [Sampson 2006]; PKCbetaII specifically binds to beta-actin [Sampson 2006]; ATP + transient receptor potential vanilloid 5 -> ADP + phosphorylated transient receptor potential vanilloid 5 [Cha 2008]; ATP + poly(ADP-ribose) polymerase-1 -> ADP + phosphorylated poly(ADP-ribose) polymerase-1 [Hegedus 2008]; tumor necrosis factor alpha-converting enzyme activation is consequent to concomitant actions of intracellular signals mediated by protein kinase C and extracellular signal-regulated kinase as well as reduction of its endogenous inhibitor Timp3 [Fiorentino 2010]; ATP + GluR6 kainate receptor subunit -> ADP + phosphorylated GluR6 kainate receptor subunit (two specific residues on the GluR6 C terminus, Ser846 and Ser868, are phosphorylated by protein kinase C, PKC phosphorylation of GluR6 retains GluR6 in the endoplasmic reticulum) [Nasu-Nishimura 2010]; ATP + Par-3 -> ADP + phosphorylated Par-3 [Wang 2012]; Nepsilon-(benzyl)-ATP + histone 3 -> ADP + phosphorylated histone 3 [Kumar 2015]
Substrates and products in Mus musculus: Nepsilon-(benzyl)-ATP + RFARKGSLRQKNV -> Nepsilon-(benzyl)-ADP + RFARKGpSLRQKNV [Kumar 2015]
Cofactors in Mus musculus: ATP [Kawakami 2004, Spitaler 2004, Harper 2007, Beaudry 2006, Eun 2006, Saraiva 2006, Sampson 2006, Nasu-Nishimura 2010]
Metals and ions in Mus musculus: Ca2+ (Ca2+-mediated interactions between the two domains could contribute to enzyme activation as well as to the creation of a positively charged phosphatidylserine-binding site) [Sutton 1998]; Ca2+ (no activation) [Mischak 1991]; Ca2+ (required, second messenger involved in PKC regulation, some isozymes are Ca2+-independent) [Violin 2003]; Ca2+ (binds to C2 domain of PKC, regulatory function for isozymes alpha, betaI, betaII, and gamma, overview) [Spitaler 2004]; Ca2+ (activates, required) [Harper 2007]; Ca2+ (activates Ca2+-dependent PKC isozymes) [Baldeiras 2006]; Ca2+ [Beaudry 2006]; Mg2+ [Beaudry 2006, Eun 2006, Saraiva 2006]; Ca2+ (activation mechanism) [Sampson 2006]
Activators (+) in Mus musculus: Phospholipid (strict dependence on the presence of phospholipids) [Mischak 1991]; diacylglycerol (activates) [Xu 1997]; phorbol dibutyrate (activates) [Xu 1997]; PKC isozymes interacting proteins, overview [Tan 2003]; diacylglycerol (required, second messenger involved in PKC regulation) [Violin 2003]; diacylglycerol (binds to C1 domain of PKC, regulatory function for isozymes alpha, betaI, betaII, gamma, delta, epsilon, eta, and theta, overview) [Spitaler 2004]; activation mechanism of isozymes, overview [Spitaler 2004]; phorbol 12,13-dibutyrate [Spitaler 2004, Rahman 2013]; phorbol 12-myristate 13-acetate [Spitaler 2004, Grossoni 2007, Cha 2008]; Phospholipids (regulatory function for isozymes alpha, betaI, betaII, gamma, delta, epsilon, eta, and theta) [Spitaler 2004]; Diacylglycerols (activate PKC isozymes) [Harper 2007]; thymeleatoxin (activates Ca2+-dependent PKC isozymes, reversal by chronic thymeleatoxin pretreatment of the effects of carbachol on glucose-induced Ca2+ oscillations and pulsatile 5-HT release, overview) [Baldeiras 2006]; 12-O-Tetradecanoylphorbol 13-acetate (activates isozyme PKCepsilon) [Xu 2007]; Kainic acid (phosphorylation of MARCKS by PKC isozymes is dramatically upregulated specifically in microglial cells after kainic acid-induced seizures, but not in other types of glial cells, overview, upregulation of isozymes PKCalpha, PKCbetaI, PKCbetaII, and PKCdelta) [Eun 2006]; fatty acids (activation mechanism) [Sampson 2006]; Insulin (activates PKC isozymes alpha, betaII, delta, and zeta in several cell types, activation mechanism) [Sampson 2006]; phosphatidylserine (activation mechanism) [Sampson 2006]; 1-oleoyl-acetyl-sn-glycerol (0.01 mM) [Cha 2008]; phorbol 12-myristate 13-acetate (100 nM) [Hegedus 2008]; 13-O-acetylphorbol 12-myristate [Nasu-Nishimura 2010]; 1,2-dioctanoyl-sn-glycerol [Rahman 2013]; 1-stearoyl-2-arachidonoyl-sn-glycerol [Rahman 2013]; IGF-1 [Pinzon-Guzman 2011]; Berberine [Liu 2019]
Inhibitors (-) in Mus musculus: 1-(5-isoquinolinesulfonyl)-2-methylpiperazine [Sakurai 2001]; insensitive to caspase-3 [Sakurai 2001]; PKC isozymes interacting proteins, overview [Tan 2003]; bisindolylmaleimide derivatives [Spitaler 2004]; rottlerin (inhibits PKCdelta) [Spitaler 2004]; staurosporine (PKC inhibitory alkaloid isolated from the bacterium Lentzea albida, formerly Streptomyces staurosporeus) [Spitaler 2004]; Go6976 [Harper 2007]; rottlerin (specific inhibitor of isozyme PKCdelta) [Harper 2007]; angiotensin II type 2-receptor (inhibits isozyme PKCalpha) [Beaudry 2006]; Gö6976 (inhibits classical isozymes) [Beaudry 2006]; CG53353 (inhibitor of isozyme PKCbetaII) [Sampson 2006]; GF109203X (potent inhibitor) [Cha 2008]; GF109203X (bisindolylmaleimide, broad spectrum PKC inhibitor) [Hegedus 2008]; Go6976 (inhibitor of conventional (calcium-dependent) PKC isoforms) [Hegedus 2008]; 1-(tert-butyl)-3-(1-naphthyl)-1H-pyrazolo[3,4-d]pyrimidin-4-amine (inhibits ATP analog-specific PKCdelta isoform) [Kumar 2015]; 1-(tert-butyl)-3-(2-methylbenzyl)-1H-pyrazolo[3,4-d]pyrimidin-4-amine (inhibits ATP analog-specific PKCdelta isoform) [Kumar 2015]; bisindolylmaleimide I [Kumar 2015]; not inhibited by 1-tert-butyl-3-(2-naphthalenylmethyl)-1H-pyrazolo[3,4-d]pyrimidin-4-amine [Kumar 2015]; staurosporine [Kumar 2015]; Go6983 [Liu 2019]; quinolinic acid (inhibits the phosphorylation of the enzyme) [Liu 2019]; epsilonV1-2 [Goode 2019]; GF109203X (bisindolylmaleimide I; bisindolylmaleimide I) [Goode 2019]; HBDDE [Goode 2019]
IC50 in Mus musculus: 0.000154 mM for 1-(tert-butyl)-3-(1-naphthyl)-1H-pyrazolo[3,4-d]pyrimidin-4-amine (ATP analog-specific PKCdelta isoform, at pH 7.4 and 27°C) [Kumar 2015]; 0.000221 mM for bisindolylmaleimide I (ATP analog-specific PKCdelta isoform, at pH 7.4 and 27°C) [Kumar 2015]; 0.00167 mM for staurosporine (ATP analog-specific PKCdelta isoform, at pH 7.4 and 27°C) [Kumar 2015]; 0.0026 mM for 1-(tert-butyl)-3-(2-methylbenzyl)-1H-pyrazolo[3,4-d]pyrimidin-4-amine (ATP analog-specific PKCdelta isoform, at pH 7.4 and 27°C) [Kumar 2015]
Function in Mus musculus: malfunction (PKC-beta1 and PKC-gamma are important for the development of retinal, as their absence completely inhibits rod differentiation) [Pinzon-Guzman 2011]; physiological function (a significant decline of STAT3 tyrosine phosphorylation is observed by activation of PKC, while inhibition of PKC results in an increase of phosphorylated STAT3 along with a delayed cell cycle exit of progenitors with prolonged PCNA expression) [Pinzon-Guzman 2011]; physiological function (protein kinase C is involved in the neuroprotective effect of berberine against intrastriatal injection of quinolinic acid-induced biochemical alteration in mice) [Liu 2019]
Localisation in Mus musculus: perinuclear space [Staudinger 1995]; membrane [Megidish 1989, Tan 2003, Nasu-Nishimura 2010]; cytosol [Tan 2003, Harper 2007]; microtubule (isozymes PKC-beta and PKC-gamma are recruited to microtubules by LFA-1 signalling, i.e. lymphocyte-function-associated antigen-1 signalling) [Tan 2003]; membrane (bound to via second messengers and phorbol esters, the ligand-binding domains are required for membrane targeting) [Violin 2003]; isozyme PKCtheta is recruited to the plasma membrane by a cytoskeleton-dependent mechanism regulating the Rac-1 guanine nucelotide exchange protein Vav-1 [Spitaler 2004]; plasma membrane (PKC is recruited by other kinases) [Spitaler 2004]; Golgi apparatus (isozyme PKCepsilon in a perinuclear site is associated with the Golgi apparatus, phosphorylation of isozyme PKCepsilon at Ser279 is required for translocation to the nucleus during which the enzyme looses the phsophate group at Ser279, overview) [Xu 2007]; cell passage induces rapid translocation of isozyme PKCepsilon to the periphery where it appears to colocalize with F-actin, which renders the cells proliferative again while PKCepsilon return to the perinuclear site [Xu 2007]; perinuclear space (isozyme PKCepsilon in a perinuclear site is associated with the Golgi apparatus, phosphorylation of isozyme PKCepsilon at Ser279 is required for translocation to the nucleus during which the enzyme looses the phsophate group at Ser279, overview) [Xu 2007]; soluble [Beaudry 2006]
Source tissue in Mus musculus: brain [Sakurai 2001, Ono 1986a, Ono 1986b, Knopf 1986, Mizuno 1991, Ono 1988a, Goodnight 1992, Akimoto 1994, Beaudry 2006, Sampson 2006, Liu 2019]; kidney [Sakurai 2001, Akimoto 1994]; ovary (highly expressed) [Sakurai 2001]; testis (highly expressed) [Sakurai 2001]; thymocyte [Sakurai 2001, Hegedus 2008]; fibroblast [Housey 1988, Kawakami 2004, Xu 2007, Sampson 2006]; hematopoietic cell [Mischak 1991]; marrow cell (ABPL-3 myeloid tumor) [Mischak 1991]; cell culture (fibrosarcoma cell line) [Megidish 1989]; fibrosarcoma cell line [Megidish 1989]; cell culture (Swiss 3T3 fibroblasts) [Rose-John 1988]; NIH-3T3 cell [Rose-John 1988, Sampson 2006]; lung [Osada 1990, Goodnight 1992]; skin [Osada 1990]; cell culture (several hemopoietic tumor lines) [Goodnight 1992]; testis [Goodnight 1992, Akimoto 1994]; cell culture (undifferentiated mouse embryonal carcinoma cell line P19, NIH 3T3 cells) [Akimoto 1994]; ovary [Akimoto 1994]; B-lymphocyte [Tan 2003, Guo 2004, Kawakami 2004, Spitaler 2004]; PKC isozymes are expressed in a wide range of tissues, some isozymes are tissue-specific [Tan 2003]; RAW-264.7 cell (virus-induced macrophage cell line) [Tan 2003]; skeletal muscle (isozyme theta) [Tan 2003]; T-lymphocyte [Tan 2003, Kawakami 2004, Spitaler 2004]; B-cell (PKC isozyme expression patterns) [Guo 2004]; bone marrow [Kawakami 2004]; commercial preparation (recombinant isozymes) [Kawakami 2004]; hepatocyte (from fetal liver) [Kawakami 2004]; mast cell (derived from bone marrow) [Kawakami 2004]; blood platelet [Harper 2007]; pancreatic islet [Baldeiras 2006]; mammary gland [Grossoni 2007]; NG-108-15 cell (a hybridomal cell line of a rat neuroblastoma and a mouse glioma, expression of isozymes PKCalpha, PKCepsilon, PKCjota, and PKCzeta, no expression of isozymes PKCbeta, PKCdelta, PKCgamma, PKCmy, and PKCtheta) [Beaudry 2006]; central nervous system [Eun 2006]; glial cell [Eun 2006]; hippocampus (cellular distribution and phosphorylation of MARCKS by PKC isozymes in the hippocampus following kainic acid-induced seizures, immunohistochemic detection, overview) [Eun 2006]; microglia [Eun 2006]; adipocyte [Sampson 2006]; adipose tissue [Sampson 2006]; cell culture (primary) [Sampson 2006]; liver [Sampson 2006, Fiorentino 2010]; myotube (isozyme PKCbetaII) [Sampson 2006]; skeletal muscle [Sampson 2006]; retina (the PKCalpha is expressed prominently in the retinal growth cones, while abundant in the filopodial and lamellipodial processes) [Lam 2008]
Source tissue in Mus musculus: retina (the PKCbeta1 isozymes is expressed prominently in the retinal growth cones, whilst the beta2 isozyme is barely detected, the beta1 isozyme is restricted largely in the core region of the growth cones) [Lam 2008]; retina (the PKCdelta isozyme is barely detected in the retinal growth cones) [Lam 2008]; retina (the PKCepsilon isozyme is expressed prominently in the retinal growth cones and is abundant in the filopodial and lamellipodial processes) [Lam 2008]; retina (the PKCgamma isozyme is barely detected in the retinal growth cones) [Lam 2008]; cerebral cortical neuron [Nasu-Nishimura 2010]; hippocampus [Nasu-Nishimura 2010]; neuron [Nasu-Nishimura 2010]; eye [Pinzon-Guzman 2011]; retina [Pinzon-Guzman 2011]; Neuro-2a cell [Goode 2019]; neuroblastoma cell [Goode 2019]
Post-translational modification in Mus musculus: phosphoprotein (protein kinase C is processed by three phosphorylations. Firstly, trans-phosphorylation on the activation loop T500 renders it catalytically competent to autophosphorylate. Secondly, a subsequent autophosphorylation on the carboxyl terminus T641 maintains catalytic competence. Thirdly, a second autophosphorylation on the carboxyl terminus S660 regulates the enzyme's subcellular localization) [Keranen 1995]; phosphoprotein (phosphorylation of Thr642 is an early event in the processing of newly synthesized protein kinase C beta 1 and is essential for its activation) [Zhang 1994]; phosphoprotein (processing by protein kinase C cannot occur until the enzyme is first phosphorylated by a protein kinase C kinase) [Orr 1994]; phosphoprotein (COOH-terminal autophosphorylation sites are critical for enzyme function and possibly subcellular localization in COS cells) [Zhang 1993]; two types of complementary DNA clones for rat brain protein kinase C, these clones encode 671 and 673 amino acid sequences, which differ from each other only in the carboxyl-terminal regions of approximately 50 amino acid residues. This difference seems to result from alternative splicing [Ono 1986b]; phosphoprotein (activation loop phosphorylation of PKCdelta in response to serum stimulation of cells is PI 3-kinase-dependent and is enhanced by PDK1 coexpression) [Le Good 1998]; phosphoprotein (phosphorylation of PKCny leads to its activation in response to B-cell receptor engagement in subcellular compartment redistribution) [Guo 2004]; phosphoprotein (phosphorylation of isozyme PKCepsilon at Ser279 is required for translocation to the nucleus during which the enzyme looses the phsophate group at Ser279, overview) [Xu 2007]; phosphoprotein [Liu 2019]
Variants in Mus musculus: T500E (expression as a catalytically active protein kinase C in COS cells) [Orr 1994]; T500V (expression as a catalytically inactive protein kinase C in COS cells) [Orr 1994]; construction of isozyme-knockout mice, immunological phenotypes of isozyme alpha, beta, delta, epsilon, theta, and zeta knockout mice, overview [Tan 2003]; construction of PKC isozyme, e.g. PKCzeta-deficient or PKCdelta-deficient, knockout mice, construction of PKCbeta-deficient B-cells [Guo 2004]; construction of PKC isozyme-deletion mutant mice leading to important metabolic deficiencies in the mutant mice [Violin 2003]; construction of isozyme PKCtheta T-cell knockout mice, which show slightly impaired immune system and are defective in NF-kappaB activation, overview, isozyme PKCdelta knockout mice show a deregulated immune system, overview [Spitaler 2004]; S279A (site-directed mutagenesis of the isozyme PKCepsilon phosphorylation site results in altered subcellular localization not in the perinulcear/Golgi site) [Xu 2007]; S279E (site-directed mutagenesis of the isozyme PKCepsilon phosphorylation site results in altered subcellular localization not in the perinulcear/Golgi site) [Xu 2007]; S279T (site-directed mutagenesis of the isozyme PKCepsilon phosphorylation site results in altered subcellular localization not in the perinulcear/Golgi site) [Xu 2007]; depletion of PKCdelta using RNAi leads to a marked increase in both urokinase-type plasminogen activator and matrix metalloproteinase-9 secretion, while PKCdelta overexpression significantly decreases urokinase-type plasminogen activator and matrix metalloproteinase-9 production, two proteases associated with migratory and invasive capacities [Grossoni 2007]; K368A (a dominant-negative mutant of PKCalpha) [Beaudry 2006]; specific modulation of apoptosis and Bcl-xL phosphorylation in recombinant yeast by isozymes PKCepsilon and PKCzeta [Saraiva 2006]; L255G (mutated activator-binding site: mutation reduces affinity for both phorbol ester and diacylglycerol. Mutation causes significantly reduced membrane translocation by phorbol ester treatment) [Rahman 2013]; Q258G (mutated activator-binding site: mutation reduces affinity for both phorbol ester and diacylglycerol. Mutation causes significantly reduced membrane translocation by phorbol ester treatment) [Rahman 2013]; T243A (mutated activator-binding site: mutation reduces affinity for both phorbol ester and diacylglycerol. Mutation causes significantly reduced membrane translocation by phorbol ester treatment) [Rahman 2013]
Variants in Mus musculus: W253G (mutated activator-binding site: mutation reduces affinity for both phorbol ester and diacylglycerol. Mutation causes significantly reduced membrane translocation by phorbol ester treatment) [Rahman 2013]; Y239A (mutated activator-binding site: mutation reduces affinity for both phorbol ester and diacylglycerol. Mutation causes significantly reduced membrane translocation by phorbol ester treatment) [Rahman 2013]

References:
[Saijo 2002] Saijo, K.; Mecklenbrauker, I.; Santana, A.; et al. Protein kinase C beta controls nuclear factor kappaB activation in B cells through selective regulation of the IkappaB kinase alpha (2002), J. Exp. Med., 195, 1647-1652.
[Mecklenbrauker 2002] Mecklenbrauker, I.; Saijo, K.; Zheng, N.Y.; Leitges, M.; Tarakhovsky, A. Protein kinase C delta controls self-antigen-induced B-cell tolerance (2002), Nature, 416, 860-865.
[Sakurai 2001] Sakurai, Y.; Onishi, Y.; Tanimoto, Y.; Kizaki, H. Novel protein kinase C delta isoform insensitive to caspase-3 (2001), Biol. Pharm. Bull., 24, 973-977.
[Sutton 1998] Sutton, R.B.; Sprang, S.R. Structure of the protein kinase Cbeta phospholipid-binding C2 domain complexed with Ca2+ (1998), Structure, 6, 1395-1405.
[Keranen 1995] Keranen, L.M.; Dutil, E.M.; Newton, A.C. Protein kinase C is regulated in vivo by three functionally distinct phosphorylations (1995), Curr. Biol., 5, 1394-1403.
[Zhang 1994] Zhang, J.; Wang, L.; Schwartz, J.; Bond, R.W.; Bishop, W.R. Phosphorylation of Thr642 is an early event in the processing of newly synthesized protein kinase C beta 1 and is essential for its activation (1994), J. Biol. Chem., 269, 19578-19584.
[Orr 1994] Orr, J.W.; Newton, A.C. Requirement for negative charge on "activation loop" of protein kinase C (1994), J. Biol. Chem., 269, 27715-27718.
[Zhang 1993] Zhang, J.; Wang, L.; Petrin, J.; Bishop, W.R.; Bond, R.W. Characterization of site-specific mutants altered at protein kinase C beta 1 isozyme autophosphorylation sites (1993), Proc. Natl. Acad. Sci. USA, 90, 6130-6134.
[Tang 1990] Tang, Y.M.; Ashendel, C.L. Isolation of cloned mouse protein kinase C beta-II cDNA and its sequence (1990), Nucleic Acids Res., 18, 5310.
[Housey 1988] Housey, G.M.; Johnson, M.D.; Hsiao, W.L.; O'Brian, C.A.; Murphy, J.P.; Kirschmeier, P.; Weinstein, I.B. Overproduction of protein kinase C causes disordered growth control in rat fibroblasts (1988), Cell, 52, 343-354.
[Housey 1987] Housey, G.M.; O'Brian, C.A.; Johnson, M.D.; Kirschmeier, P.; Weinstein, I.B. Isolation of cDNA clones encoding protein kinase C: evidence for a protein kinase C-related gene family (1987), Proc. Natl. Acad. Sci. USA, 84, 1065-1069.
[Ono 1986a] Ono, Y.; Kurokawa, T.; Kawahara, K.; Nishimura, O.; Marumoto, R.; Igarashi, K.; Sugino, Y.; Kikkawa, U.; Ogita, K.; Nishizuka, Y. Cloning of rat brain protein kinase C complementary DNA (1986), FEBS Lett., 203, 111-115.
[Ono 1986b] Ono, Y.; Kurokawa, T.; Fujii, T.; Kawahara, K.; Igarashi, K.; Kikkawa, U.; Ogita, K.; Nishizuka, Y. Two types of complementary DNAs of rat brain protein kinase C. Heterogeneity determined by alternative splicing (1986), FEBS Lett., 206, 347-352.
[Knopf 1986] Knopf, J.L.; Lee, M.H.; Sultzman, L.A.; Kriz, R.W.; Loomis, C.R.; Hewick, R.M.; Bell, R.M. Cloning and expression of multiple protein kinase C cDNAs (1986), Cell, 46, 491-502.
[Le Good 1998] Le Good, J.A.; Ziegler, W.H.; Parekh, D.B.; Alessi, D.R.; Cohen, P.; Parker, P.J. Protein kinase C isotypes controlled by phosphoinositide 3-kinase through the protein kinase PDK1 (1998), Science, 281, 2042-2045.
[Zhang 1995] Zhang, G.; Kazanietz, M.G.; Blumberg, P.M.; Hurley, J.H. Crystal structure of the cys2 activator-binding domain of protein kinase C delta in complex with phorbol ester (1995), Cell, 81, 917-924.
[Mizuno 1991] Mizuno, K.; Kubo, K.; Saido, T.C.; Akita, Y.; Osada, S.; Kuroki, T.; Ohno, S.; Suzuki, K. Structure and properties of a ubiquitously expressed protein kinase C, nPKC delta (1991), Eur. J. Biochem., 202, 931-940.
[Mischak 1991] Mischak, H.; Bodenteich, A.; Kolch, W.; Goodnight, J.; Hofer, F.; Mushinski, J.F. Mouse protein kinase C-delta, the major isoform expressed in mouse hemopoietic cells: sequence of the cDNA, expression patterns, and characterization of the protein (1991), Biochemistry, 30, 7925-7931.
[Ono 1988a] Ono, Y.; Fujii, T.; Igarashi, K.; Kikkawa, U.; Ogita, K.; Nishizuka, Y. Nucleotide sequences of cDNAs for alpha and gamma subspecies of rat brain protein kinase C (1988), Nucleic Acids Res., 16, 5199-5200.
[Xu 1997] Xu, R.X.; Pawelczyk, T.; Xia, T.H.; Brown, S.C. NMR structure of a protein kinase C-gamma phorbol-binding domain and study of protein-lipid micelle interactions (1997), Biochemistry, 36, 10709-10717.
[Bowers 1993] Bowers, B.J.; Parham, C.L.; Sikela, J.M.; Wehner, J.M. Isolation and sequence of a mouse brain cDNA coding for protein kinase C-gamma isozyme (1993), Gene, 123, 263-265.
[Chen 1990] Chen, K.H.; Widen, S.G.; Wilson, S.H.; Huang, K.P. Characterization of the 5'-flanking region of the rat protein kinase C gamma gene (1990), J. Biol. Chem., 265, 19961-19965.
[Wang 1998] Wang, Q.J.; Acs, P.; Goodnight, J.; Blumberg, P.M.; Mischak, H.; Mushinski, J.F. The catalytic domain of PKC-epsilon, in reciprocal PKC-delta and -epsilon chimeras, is responsible for conferring tumorgenicity to NIH3T3 cells, whereas both regulatory and catalytic domains of PKC-epsilon contribute to in vitro transformation (1998), Oncogene, 16, 53-60.
[Schaap 1989] Schaap, D.; Parker, P.J.; Bristol, A.; Kriz, R.; Knopf, J. Unique substrate specificity and regulatory properties of PKC-epsilon: a rationale for diversity (1989), FEBS Lett., 243, 351-357.
[Staudinger 1995] Staudinger, J.; Zhou, J.; Burgess, R.; Elledge, S.J.; Olson, E.N. PICK1: a perinuclear binding protein and substrate for protein kinase C isolated by the yeast two-hybrid system (1995), J. Cell Biol., 128, 263-271.
[Megidish 1989] Megidish, T.; Mazurek, N. A mutant protein kinase C that can transform fibroblasts (1989), Nature, 342, 807-811.
[Rose-John 1988] Rose-John, S.; Dietrich, A.; Marks, F. Molecular cloning of mouse protein kinase C (PKC) cDNA from Swiss 3T3 fibroblasts (1988), Gene, 74, 465-471.
[Osada 1990] Osada, S.; Mizuno, K.; Saido, T.C.; Akita, Y.; Suzuki, K.; Kuroki, T.; Ohno, S. A phorbol ester receptor/protein kinase, nPKC eta, a new member of the protein kinase C family predominantly expressed in lung and skin (1990), J. Biol. Chem., 265, 22434-22440.
[Goodnight 1992] Goodnight, J.; Kazanietz, M.G.; Blumberg, P.M.; Mushinski, J.F.; Mischak, H. The cDNA sequence, expression pattern and protein characteristics of mouse protein kinase C-zeta (1992), Gene, 122, 305-311.
[Akimoto 1994] Akimoto, K.; Mizuno, K.; Osada, S.; Hirai, S.; Tanuma, S.; Suzuki, K.; Ohno, S. A new member of the third class in the protein kinase C family, PKC lambda, expressed dominantly in an undifferentiated mouse embryonal carcinoma cell line and also in many tissues and cells (1994), J. Biol. Chem., 269, 12677-12683.
[Tan 2003] Tan, S.L.; Parker, P.J. Emerging and diverse roles of protein kinase C in immune cell signalling (2003), Biochem. J., 376, 545-552.
[Guo 2004] Guo, B.; Su, T.T.; Rawlings, D.J. Protein kinase C family functions in B-cell activation (2004), Curr. Opin. Immunol., 16, 367-373.
[Violin 2003] Violin, J.D.; Newton, A.C. Pathway illuminated: visualizing protein kinase C signaling (2003), IUBMB Life, 55, 653-660.
[Kawakami 2004] Kawakami, Y.; Nishimoto, H.; Kitaura, J.; Maeda-Yamamoto, M.; Kato, R.M.; Littman, D.R.; Rawlings, D.J.; Kawakami, T. Protein kinase C betaII regulates Akt phosphorylation on Ser-473 in a cell type- and stimulus-specific fashion (2004), J. Biol. Chem., 279, 47720-47725.
[Spitaler 2004] Spitaler, M.; Cantrell, D.A. Protein kinase C and beyond (2004), Nat. Immunol., 5, 785-790.
[Harper 2007] Harper, M.T.; Poole, A.W. Isoform-specific functions of protein kinase C: the platelet paradigm (2007), Biochem. Soc. Trans., 35, 1005-1008.
[Baldeiras 2006] Baldeiras, I.E.; Santos, R.M.; Rosario, L.M. Protein kinase C isoform specificity of cholinergic potentiation of glucose-induced pulsatile 5-HT/insulin release from mouse pancreatic islets (2006), Biol. Res., 39, 531-539.
[Xu 2007] Xu, T.R.; He, G.; Dobson, K.; England, K.; Rumsby, M. Phosphorylation at Ser729 specifies a Golgi localisation for protein kinase C epsilon (PKCepsilon) in 3T3 fibroblasts (2007), Cell. Signal., 19, 1986-1995.
[Grossoni 2007] Grossoni, V.C.; Falbo, K.B.; Mauro, L.V.; Krasnapolski, M.A.; Kazanietz, M.G.; Bal De Kier Joffe, E.D.; Urtreger, A.J. Protein kinase C delta inhibits the production of proteolytic enzymes in murine mammary cells (2007), Clin. Exp. Metastasis, 24, 513-520.
[Beaudry 2006] Beaudry, H.; Gendron, L.; Guimond, M.O.; Payet, M.D.; Gallo-Payet, N. Involvement of protein kinase C alpha (PKC alpha) in the early action of angiotensin II type 2 (AT2) effects on neurite outgrowth in NG108-15 cells: AT2-receptor inhibits PKC alpha and p21ras activity (2006), Endocrinology, 147, 4263-4272.
[Eun 2006] Eun, S.Y.; Kim, E.H.; Kang, K.S.; Kim, H.J.; Jo, S.A.; Kim, S.J.; Jo, S.H.; Kim, S.J.; Blackshear, P.J.; Kim, J. Cell type-specific upregulation of myristoylated alanine-rich C kinase substrate and protein kinase C-alpha, -beta I, -beta II, and -delta in microglia following kainic acid-induced seizures (2006), Exp. Mol. Med., 38, 310-319.
[Saraiva 2006] Saraiva, L.; Silva, R.D.; Pereira, G.; Goncalves, J.; Corte-Real, M. Specific modulation of apoptosis and Bcl-xL phosphorylation in yeast by distinct mammalian protein kinase C isoforms (2006), J. Cell Sci., 119, 3171-3181.
[Sampson 2006] Sampson, S.R.; Cooper, D.R. Specific protein kinase C isoforms as transducers and modulators of insulin signaling (2006), Mol. Genet. Metab., 89, 32-47.
[Cha 2008] Cha, S.K.; Wu, T.; Huang, C.L. Protein kinase C inhibits caveolae-mediated endocytosis of TRPV5 (2008), Am. J. Physiol. Renal Physiol., 294, F1212-F1221.
[Hegedus 2008] Hegedus, C.; Lakatos, P.; Olah, G.; Toth, B.I.; Gergely, S.; Szabo, E.; Biro, T.; Szabo, C.; Virag, L. Protein kinase C protects from DNA damage-induced necrotic cell death by inhibiting poly(ADP-ribose) polymerase-1 (2008), FEBS Lett., 582, 1672-1678.
[Lam 2008] Lam, J.S.; Wang, L.; Lin, L.; Chan, S.O. Role of protein kinase C in selective inhibition of mouse retinal neurites during contacts with chondroitin sulfates (2008), Neurosci. Lett., 434, 150-154.
[Fiorentino 2010] Fiorentino, L.; Vivanti, A.; Cavalera, M.; Marzano, V.; Ronci, M.; Fabrizi, M.; Menini, S.; Pugliese, G.; Menghini, R.; Khokha, R.; Lauro, R.; Urbani, A.; Federici, M. Increased tumor necrosis factor alpha-converting enzyme activity induces insulin resistance and hepatosteatosis in mice (2010), Hepatology, 51, 103-110.
[Nasu-Nishimura 2010] Nasu-Nishimura, Y.; Jaffe, H.; Isaac, J.T.; Roche, K.W. Differential regulation of kainate receptor trafficking by phosphorylation of distinct sites on GluR6 (2010), J. Biol. Chem., 285, 2847-2856.
[Rahman 2013] Rahman, G.M.; Shanker, S.; Lewin, N.E.; Kedei, N.; Hill, C.S.; Prasad, B.V.; Blumberg, P.M.; Das, J. Identification of the activator-binding residues in the second cysteine-rich regulatory domain of protein kinase Ctheta (PKCtheta) (2013), Biochem. J., 451, 33-44.
[Pinzon-Guzman 2011] Pinzon-Guzman, C.; Zhang, S.S.; Barnstable, C.J. Specific protein kinase C isoforms are required for rod photoreceptor differentiation (2011), J. Neurosci., 31, 18606-18617.
[Wang 2012] Wang, C.; Shang, Y.; Yu, J.; Zhang, M. Substrate recognition mechanism of atypical protein kinase Cs revealed by the structure of PKCiota in complex with a substrate peptide from Par-3 (2012), Structure, 20, 791-801.
[Kumar 2015] Kumar, V.; Weng, Y.C.; Geldenhuys, W.J.; Wang, D.; Han, X.; Messing, R.O.; Chou, W.H. Generation and characterization of ATP analog-specific protein kinase Cdelta (2015), J. Biol. Chem., 290, 1936-1951.
[Liu 2019] Liu, P.; Li, Y.; Qi, X.; Xu, J.; Liu, D.; Ji, X.; Chi, T.; Liu, H.; Zou, L. Protein kinase C is involved in the neuroprotective effect of berberine against intrastriatal injection of quinolinic acid-induced biochemical alteration in mice (2019), J. Cell. Mol. Med., 23, 6343-6354 .
[Goode 2019] Goode, D.J.; Molliver, D.C. Phospho-substrate profiling of Epac-dependent protein kinase C activity (2019), Mol. Cell. Biochem., 456, 167-178 .